A KEGG ortholog group

[Reactions catalysed]
L-Aspartate + 2-Oxoglutarate <=> Oxaloacetate + L-Glutamate (R00355)
L-Phenylalanine + 2-Oxoglutarate <=> Phenylpyruvate + L-Glutamate (R00694)
L-Tyrosine + 2-Oxoglutarate <=> 3-(4-Hydroxyphenyl)pyruvate + L-Glutamate (R00734)
L-Cysteine + 2-Oxoglutarate <=> Mercaptopyruvate + Glutamate (R00896)
L-Cysteate + 2-Oxoglutarate <=> 3-Sulfopyruvate + L-Glutamate (R02433)
3-Sulfino-L-alanine + 2-Oxoglutarate <=> 3-Sulfinylpyruvate + L-Glutamate (R02619)
L-erythro-4-Hydroxyglutamate + 2-Oxoglutarate <=> (4R)-4-Hydroxy-2-oxoglutarate + L-Glutamate (R05052)

[Pathways]
Arginine biosynthesis (map00220)
Alanine, aspartate and glutamate metabolism (map00250)
Cysteine and methionine metabolism (map00270)
Arginine and proline metabolism (map00330)
Tyrosine metabolism (map00350)
Phenylalanine metabolism (map00360)
Phenylalanine, tyrosine and tryptophan biosynthesis (map00400)
Isoquinoline alkaloid biosynthesis (map00950)
Tropane, piperidine and pyridine alkaloid biosynthesis (map00960)
Metabolic pathways (map01100)
Biosynthesis of secondary metabolites (map01110)
2-Oxocarboxylic acid metabolism (map01210)
Biosynthesis of amino acids (map01230)

[Functional classification]
KEGG Orthology (KO) > Brite Hierarchies > Protein families: metabolism > Amino acid related enzymes
Enzymes > 2. Transferases > 2.6  Transferring nitrogenous groups > 2.6.1  Transaminases > 2.6.1.1  aspartate transaminase
Amino acid related enzymes > Aminotransferase (transaminase) > Class I

The ortholog described above: aspartate aminotransferase, chloroplastic
KEGG ortholog K00811
Symbol: ASP5
EC: 2.6.1.1

[Genes in model organisms]
Arabidopsis thaliana (thale cress): ASP5
Oryza sativa japonica (Japanese rice): 4331017

[Cross-references]
GO: 0004069

[References]
Wilkie SE et al. Isolation, characterisation and expression of a cDNA clone encoding plastid aspartate aminotransferase from Arabidopsis thaliana. Plant Mol Biol 27:1227-33 (1995) PMID:7766905
